Organism: Dehalococcoides mccartyi (strain ATCC BAA-2266 / KCTC 15142 / 195) (Dehalococcoides ethenogenes (strain 195))

Sub-pathway: D-glyceraldehyde 3-phosphate from glycerone phosphate
Step 1 of 1: Triosephosphate isomerase, gene tpiA (DET0742), UniProt Q3Z8H2, EC 5.3.1.1
  D-glyceraldehyde 3-phosphate = dihydroxyacetone phosphate [RHEA:18585]
  Location: Cytoplasm
  Function: Involved in the gluconeogenesis. Catalyzes stereospecifically the conversion of dihydroxyacetone phosphate (DHAP) to D-glyceraldehyde-3-phosphate (G3P).
  Evidence for the pathway: by sequence model

Sub-pathway: pyruvate from D-glyceraldehyde 3-phosphate
Step 4 of 5: Enolase, gene eno (DET0593), UniProt Q3Z8W4, EC 4.2.1.11
  (2R)-2-phosphoglycerate = phosphoenolpyruvate + H2O [RHEA:10164]
  Cofactors: Mg(2+)
  Location: Cytoplasm. Secreted. Cell surface
  Function: Catalyzes the reversible conversion of 2-phosphoglycerate (2-PG) into phosphoenolpyruvate (PEP). It is essential for the degradation of carbohydrates via glycolysis.
  Evidence for the pathway: by sequence model

Pathway: glycolysis (carbohydrate degradation) in Dehalococcoides mccartyi (strain ATCC BAA-2266 / KCTC 15142 / 195) (Dehalococcoides ethenogenes (strain 195)).
